Category: Squamous cell carcinoma
Organism: Homo sapiens
Source: DisGeNet, disease

Members (121):
- AKT1, ANXA1, ANXA2, ANXA5, APOBEC3B, AQP3, AREG, ATM, BIRC5, BLM, CARD18, CCL2, CCND1, CDH1, CDKN2A, CEBPA, CREBBP, CRYAB, CSNK2A1, CSNK2A2, CSNK2B, CTTN, CXCL8, CYP1A2, CYP1B1, DDB2, DDR2, DSPP, EGFR, ENO1, EP300, ERCC2, ERCC3, ERCC4, ERCC5, FAS, FGFR1, GAPDH, GJB2, GPX1, GSTM1, HCAR2, HCAR3, HDAC1, HDAC2, HGF, HRAS, HSPA8, HSPB1, IFNA2
- IL6, INPP5A, ITGA5, ITGB1, IVL, KLF5, KNSTRN, KRAS, KRT1, KRT10, KRT14, KRT6B, LGALS7B, LGR6, LORICRIN, MAL, MAPK1, MAPK3, MET, MMP9, MRPL13, MS4A1, MT1A, MYC, NCOA3, NFE2L2, NOTCH1, NOTCH2, NOTCH3, NOTCH4, PGAM1, PIK3CA, PPIA, PRKDC, PRTFDC1, PTCH1, PTGER1, PTGS2, PTK2, PTPN11, PYCARD, RACK1, RAD52, RARB, RASA1, SEM1, SERPINB3, SFN, SIRT3, SLC45A2
- SOD2, SOX2, SPRR1A, STAT3, STK11, TGFB1, TIAM1, TP53, TP63, TPI1, TSC1, TSC2, TYMS, UBA1, UBA7, UMPS, VDAC2, VEGFA, WWOX, XPA, XPC